Possible Homo sapiens genes, matched automatically to the figure's text: AGO4, AGO1, AGO2, DROSHA, DGCR8
Possible Mus musculus genes, matched automatically to the figure's text: Ago4, Ago1, Ago2, Drosha, Dgcr8

Caption: Endogenous small RNA pathways involved in host defense and viral pathogenesis in plants and animals. (A) Small RNA biogenesis pathways mediated by the four Dicer-like endonucleases (DCLs) in plant cells. (1) DCL3 generates short interfering RNAs (siRNAs) from transcripts produced via RNA Pol IV-dependent transcription. These siRNAs then form a RNA-induced silencing complex (RISC) with Argonaute 4 (AGO4), which mediates chromatin modifications at complementary genomic DNA sites. (2) Plant primary-microRNA (pri-miRNA) transcribed by RNA Pol II is processed into a miRNA/miRNA* duplex by DCL1. The duplex is then transported to the cytoplasm by Hasty, a homolog of animal exportin-5, where the mature miRNA associates with Argonaute 1 (AGO1) to form a miRISC (miRNA-induced silencing complex). miRISC facilitates the degradation of targeted mRNAs. (3) RNA dependent RNA polymerase 6 (RDR6) produces dsRNAs from miRNA-mediated cleavage products of TAS gene transcripts. These dsRNAs are then processed into trans-acting siRNAs (tasiRNAs) by DCL4. Mature tasiRNAs form a RISC with AGO2 to mediate mRNA suppression. (4) Viral RNAs are utilized by RDR6 to produce dsRNAs, which are then processed into siRNAs by DCL2. These viral siRNAs undergo a second round of RDR6 amplification and are transported to peripheral sites, where they form RISCs with either AGO1 or AGO2. These RISCs then degrade viral RNA as part of the anti-viral response; (B) MicroRNA biogenesis pathway of animal cells. Pri-miRNAs transcribed from either cellular DNA or viral DNA via an RNA Pol II mechanism are processed into precursor hairpin molecules (pre-miRNA) in the nucleus. Pre-miRNAs are transported to the cytoplasm, where they are further processed into the mature miRNA, which associates with AGO2 and a several accessory proteins to form RISC. RISC then facilitates the suppression of mRNA expression.
Paper: Involvement of Eukaryotic Small RNA Pathways in Host Defense and Viral Pathogenesis. Julie Hicks, et al. Viruses. 2013 Nov;5(11):2659-2678. PMC3856408, F1
Pathway figure: Endogenous small RNA pathways involved in host defense and viral pathogenesis in plants and animals
